DCDC2B (Homo sapiens): relations recorded in Comparative Toxicogenomics Database

DCDC2B is affected by aflatoxin B1 [PMID 27153756]; benzo[a]pyrene [PMID 27901495]; butanal [PMID 26079696]; valproic acid [PMID 29154799].